EC 1.2.1.36: retinal dehydrogenase (BRENDA) (part 4 of 6)

kcat/KM:
- 0.733 mM-1 s-1 for 12'-apo-beta-carotenal (isoform ALDH1A1, at pH 8.0 and 37°C); Homo sapiens [BRENDA reference 763752]
- 15.5 mM-1 s-1 for 14'-apo-beta-carotenal (isoform ALDH1A2, at pH 8.0 and 37°C); Homo sapiens [BRENDA reference 763752]
- 4.28 mM-1 s-1 for 14'-apo-beta-carotenal (isoform ALDH1A1, at pH 8.0 and 37°C); Homo sapiens [BRENDA reference 763752]
- 5.05 mM-1 s-1 for 14'-apo-beta-carotenal (isoform ALDH1A3, at pH 8.0 and 37°C); Homo sapiens [BRENDA reference 763752]
- 7.5 mM-1 s-1 for 12'-apo-beta-carotenal (isoform ALDH1A3, at pH 8.0 and 37°C); Homo sapiens [BRENDA reference 763752]
- 80 mM-1 s-1 for 12'-apo-beta-carotenal (isoform ALDH1A2, at pH 8.0 and 37°C); Homo sapiens [BRENDA reference 763752]

Specific activity:
- 0.047 µmol/min/mg; Homo sapiens [Belyaeva 2008]
- 0.12 µmol/min/mg; Rattus norvegicus [Moffa 1970]
- 0.13 µmol/min/mg; Homo sapiens [Belyaeva 2008]
- 0.265 µmol/min/mg; Rattus norvegicus [Posch 1992]
- 0.267 µmol/min/mg; Rattus norvegicus [Labrecque 1993]

Function:
- enzyme structure comparisons, overview; Bacillus cereus [Jung 2017]
- high-fat diet significantly decreases basal retinal levels in liver to 44% of control rats. Enhanced activity and expression of RALDHs in liver of high-fat diet rats; Rattus norvegicus [Zhang 2015]
- evolution (aldehyde dehydrogenase 1A1 (ALDH1A1) is a member of the aldehyde dehydrogenase superfamily that oxidizes aldehydes to their corresponding acids, reactions that are coupled to the reduction of NAD+ to NADH); Homo sapiens [Wang 2017]
- evolution (the enzyme is a member of the ALDH1 protein family); Rattus norvegicus [Ito 2014]
- malfunction (H-1299 cells expressing C302A, E107G, and I304K mutant forms of ALDH1A1 lacked aldehyde-dehydrogenase activity); Homo sapiens [Wang 2017]
- malfunction (acute inflammation rapidly downregulates ALDH1A1 expression in whole liver while increasing its expression in periportal macrophages); Rattus norvegicus [Ito 2014]
- malfunction ablation of retinoic acid signaling in host dencritic cells by deletion of isoform RALDH2 protects mice from acute graft-versus-host disease. Isoform RALDH1 deletion fails to reduce acute graft-versus-host disease; Mus musculus [Thangavelu 2019]
- metabolism (ALDH1A1 and ALDH3A1 have the same GSH/DHLA-dependent NAD+-reduction activity); Homo sapiens [Wang 2017]
- metabolism (both isoforms Raldh1 and -2 contribute to atRA biosynthesis in hippocampus astrocytes); Rattus norvegicus [Wang 2011]
- metabolism (retinaldehyde dehydrogenase 1 induction impairs glucose metabolism partly via modulating phosphoenolpyruvate carboxykinase 1 and glucokinase expressions); Mus musculus [Xu 2018]
- metabolism (the enzyme plays a role in the physiological metabolism of apocarotenoids); Homo sapiens [BRENDA reference 763752]
- physiological function (ALDH1A1 contributes to protection of A-549 cells against retinaldehyde toxicity. ALDH1 confers protection against retinaldehyde toxicity in cancer cells); Homo sapiens [Park 2017]
- physiological function (aldehyde dehydrogenase 1A1 increases NADH levels and promotes tumor growth via glutathione/dihydrolipoic acid-dependent NAD+ reduction. ALDH1A1 can also use glutathione (GSH) and dihydrolipoic acid (DHLA) as electron donors to reduce NAD+ to NADH. The GSH/DHLA-dependent NAD+-reduction activity of ALDH1A1 is not affected by the aldehyde dehydrogenase inhibitor or by mutation of the residues in its aldehyde-binding pocket. It is thus a distinct biochemical reaction from the classic aldehyde-dehydrogenase activity catalyzed by ALDH1A1. The GSH/DHLA-dependent NAD+-reduction activity of ALDH1A1 can decrease cellular NAD(P)+/NAD(P)H ratio and promote tumor growth. The tumor-promoting effect of ALDH1A1 is achieved, at least partially, through decreasing the cellular NAD+/ NADH ratio); Homo sapiens [Wang 2017]
- physiological function (changes in ALDH1A1 expression appear to be part of the early acute-phase inflammatory response, which alters the expression of other retinoid homeostatic genes); Rattus norvegicus [Ito 2014]
- physiological function (enzyme BcALDH is an atypical aldehyde dehydrogenase having bidirectional oxidizing and reducing activities); Bacillus cereus [Jung 2017]
- physiological function (retinaldehyde dehydrogenase 2 is required to activate retinoic acid signaling at the onset of gastrulation); Xenopus laevis [Kot-Leibovich 2009]
- physiological function (the cytosolic isozymes ALDH1A1, ALDH1A2, and ALDH1A3 play important roles in cell signaling via oxidation of retinaldehyde to retinoic acid. In the cell, retinoic acid produced in the cytoplasm binds to cellular retinoic acid binding protein type II, and is transferred to the nucleus where it binds to heterodimers of retinoic acid receptor (RAR) and retinoid X receptor (RXR). Once activated, these receptor complexes bind to retinoic acid response elements (RAREs), which are regulatory sequences that induce gene transcription and modulate a wide range of biological processes, including cell proliferation, differentiation, cell cycle arrest and apoptosis); Homo sapiens [Jimenez 2019]
- physiological function ALDH1A1 is a NAD+-dependent aldehyde dehydrogenase that participates in multiple metabolic pathways and has been indicated to play an important role in obesity and diabetes; Homo sapiens [Ma 2020]
- physiological function isoform RALDH2 expression in dendritic cells is critical to control acute graft-versus-host disease lethality; Mus musculus [Thangavelu 2019]

Expression:
- down-regulated (high retinoic acid levels inhibit Raldh1 gene expression by sequestering CCAAT/enhancer binding protein beta through its interaction to GADD153. A decrease in Raldh1 mRNA levels in the aryl hydrocarbon receptor-null liver relative to wild type mouse liver is observed); Mus musculus [Elizondo 2009]
- down-regulated (inflammation reduces ALDH1A1 mRNA in whole liver regardless of the level of vitamin A in the diet, while treatment with retinal reduces ALDH1A1 expression only in chow-fed rats. Acute inflammation rapidly downregulates ALDH1A1 expression in whole liver); Rattus norvegicus [Ito 2014]
- down-regulated (levels of RALDH1 gene expression and protein production markedly decrease after 1-week treatment with 17beta-estradiol in male rats. Treatment of isolated anterior pituitary cells with 17beta-estradiol (0.00001-10 nM) decreases expression of RALDH1 mRNA in a dose-dependent manner (about 55% RALDH1 mRNA level remaining 6 h after treatment with 10 nM 17beta-estradiol). 17beta-Estradiol-induced suppression of RALDH1 expression is completely blocked by the estrogen receptor antagonist ICI 182, 780. The ERalpha-selective agonist propylpyrazole triol (10 nM) mimicks the effect of 17beta-estradiol on RALDH1 expression, but the ERbeta-selective agonist diarylpropionitrile (10 nM) does not); Rattus norvegicus [Fujiwara 2009]
- up-regulated (acute inflammation rapidly increases the enzyme expression in periportal macrophages); Rattus norvegicus [Ito 2014]
- up-regulated (enhanced activity and expression of RALDHs in liver of high-fat diet rats. High-fat diet feeding significantly up-regulates cytosolic RALDHs activity, 1.7fold and 2fold in the presence of NAD+ and NADP+, respectively); Rattus norvegicus [Zhang 2015]
- up-regulated (mRNA expression is upregulated by p53 (44.3fold) and p63gamma (16.3fold) by binding to the retSDR1 promoter in vivo); Homo sapiens [Kirschner 2010]
- up-regulated (obesity and insulin resistance are associated with overexpression of retinaldehyde dehydrogenase 1. High-fat-diet-feeding significantly induces the activity and expression of RALDH1 protein); Mus musculus [Xu 2018]

Localisation:
- ALDH1A1 may have a broad cellular distribution in the liver, in situ hybridization; Rattus norvegicus [Ito 2014]
- although both hepatic microsomes and cytosol exhibit RALDHs enzyme activity in the presence of NADP+ or NAD+, the contribution of hepatic microsomes to all-trans retinoic acid formation is less than that of hepatic cytosol. Hepatic cytosol catalyzes the oxidation of retinal into all-trans retinoic acid with NAD+ or NADP+ as cofactor, but the cytosolic RALDHs activity prefers NAD+, evidenced by greater contribution of NAD+-dependent all-trans retinoic acid formation; Rattus norvegicus [Zhang 2015]
- cytosol; Rattus norvegicus, Galegeeska rufescens, Mus musculus, Xenopus laevis, Homo sapiens [Leo 1989, el Akawi 1994, Penzes 1997, Labrecque 1993, Graham 1996, Posch 1992, Duester 2003, Yamauchi 2002, Sladek 2003, Montplaisir 2002, Marchitti 2007, Alnouti 2008, Shimazaki 2007, Sima 2009, Bui 2021, Jimenez 2019, Wang 2017]
- cytosol (isoforms Raldh1 and Raldh2); Rattus norvegicus [Wang 2011]
- cytosol (mainly); Rattus norvegicus [Zhang 2015]
- microsome; Rattus norvegicus [Zhang 2015]
- mitochondrial inner membrane (outer side); Homo sapiens [Belyaeva 2008]
- mitochondrion; Mus musculus, Homo sapiens [Gagnon 2002, Alnouti 2008, Ma 2020]
- nucleus (isoform Raldh1); Rattus norvegicus [Wang 2011]
- perinuclear space (isoform Raldh2); Rattus norvegicus [Wang 2011]

Source tissue:
- ALDH1A1 is highly expressed in lung carcinoma cell line A549 and EKVX, as well as in the large cell carcinoma cell line H460. Isozyme ALDH3A1 (EC 1.2.1.5) shows a similar expression pattern like ALDH1A1. Other members of the aldehyde dehydrogenase family are not expressed in the lung cancer cell lines examined; Homo sapiens [Wang 2017]
- NG2-positive cell; Rattus norvegicus [Kern 2007]
- no activity in HL-60 cells; Homo sapiens [Jimenez 2019]
- no activity is detectable in brain, thymus, spleen, kidneys, skeletal muscle and heart; Mus musculus [Collard 2007]
- no expression of RALDH1 in the rat embryonic pituitary gland; Rattus norvegicus [Fujiwara 2006]
- present in prolactin (PRL)-producing cells, FS-cells and marginal layer cells. RALDH1 mRNA is not expressed in cells that produce adrenocorticotrophic hormone, GH, thyroid-stimulating hormone, or luteinizing hormone; Rattus norvegicus [Fujiwara 2007]
- specific expression in embryos and adult reproductive organs; Mus musculus [Gagnon 2002]
- A-549 cell; Homo sapiens [Jimenez 2019, Wang 2017, Park 2017]
- A-549 cell (lung cancer); Homo sapiens [Moreb 2005]
- adipose tissue; Rattus norvegicus [Zhang 2015]
- alveolar macrophage; Mus musculus [Goswami 2009]
- amygdala (taenial amygdala); Taeniopygia guttata [Kim 2005]
- anterior pituitary; Rattus norvegicus [Fujiwara 2009]
- anterior pituitary gland (developing pituitary gland); Rattus norvegicus [Fujiwara 2006]
- arcopallium (robust nucleus of the arcopallium, RA); Taeniopygia guttata [Kim 2005]
- astrocyte; Rattus norvegicus [Wang 2011]
- bone marrow-derived dendritic cell; Mus musculus [Farazuddin 2019]
- brain; Homo sapiens, Mus musculus, Taeniopygia guttata [Sladek 2003, Huq 2006, Kim 2005, Marchitti 2007, Alnouti 2008]
- breast; Homo sapiens [Sladek 2003]
- bronchiole; Rattus norvegicus [Everts 2005]
- bronchus; Rattus norvegicus [Everts 2005]
- cell culture; Xenopus laevis [Rahman 2006]
- cerebellar Purkinje cell; Taeniopygia guttata [Kim 2005]
- commercial preparation recombinant enzyme; Homo sapiens [Ma 2020]
- craniofacial region; Mus musculus [Ribes 2006]
- dendritic cell; Rattus norvegicus [Ahrendt 2008]
- dendritic cell isoform RALDH2 is dominantly expressed in dendritic cells; Mus musculus [Thangavelu 2019]
- diaphragm; Rattus norvegicus [Mey 2003]
- duodenum; Mus musculus [Alnouti 2008]
- ectoderm (at embryonic day 12.5, RALDH1 mRNA is present in the posterior region of oral ectoderm); Rattus norvegicus [Fujiwara 2006]
- ectoderm (at embryonic day 12.5, RALDH2 mRNA is present in part of the anterior oral ectoderm); Rattus norvegicus [Fujiwara 2006]
- EKVX cell; Homo sapiens [Wang 2017]
- embryo; Mus musculus, Rattus norvegicus, Danio rerio, Gallus gallus [Gagnon 2003, Fujiwara 2006, Alnouti 2008, Liang 2008, Golz 2008]
- embryo (RALDH2 activity is present in limiting levels in the early gastrula embryo); Xenopus laevis [Kot-Leibovich 2009]
- embryo (at 9.5 and 10.5 days of embryonic development the enzyme activity is restricted to tissues of the embryonic trunk and absent in extracts from cranial tissues); Mus musculus [Maly 2003]
- embryo (midgestational); Mus musculus [Gagnon 2002]
- endocrine pancreas (endocrine islets of Langerhans); Rattus norvegicus [Everts 2005]
- epididymis (epididymis capa, epididymis cauda); Rattus norvegicus [Everts 2005]
- epithelial cell; Rattus norvegicus [Everts 2005]
- epithelial cell (airway epithelial cell); Mus musculus [Goswami 2009]
- erythrocyte; Homo sapiens, Mus musculus [Sladek 2003, Collard 2007]
- exocrine acinar cell (pancreas exocrine acini); Rattus norvegicus [Everts 2005]
- eye; Elephantulus edwardii [Bateman 2003]
- eye (in wild-type embryos, RALDH-3 is expressed within the developing eye vesicle in the ventral third of the retina); Gallus gallus [Golz 2008]
- eye (in wild-type embryos, the distribution of Raldh-1 is limited to the dorsal third of the eye); Gallus gallus [Golz 2008]
- eye (raldh3 mRNA is first expressed in the developing eye region of zebrafish embryos at 10-somite stage. At 24 hpf (hours post fertilization), raldh3 mRNA is expressed in the ventral retina of eye. At 36 hpf, the mRNA is also expressed in otic vesicle in addition to ventral retina, and it maintains its expression pattern till 2 dpf (days post fertilization). At 3 dpf, raldh3 mRNA becomes very weak in ventral retina but is present in otic vesicle at a high level. At 5 dpf and 7 dpf, raldh3 is no longer expressed in eyes but is expressed in otic vesicles at a very low level); Danio rerio [Liang 2008]
- forebrain; Mus musculus [Ribes 2006]
- H-1666 cell; Homo sapiens [Park 2017]
- H2.35 cell; Mus musculus [Huq 2006]
- heart; Mus musculus [Huq 2006, Alnouti 2008]
- heart (abundant); Homo sapiens [Belyaeva 2008]
- Hepa-1 cell; Mus musculus [Elizondo 2009]
- hepatocyte; Mus musculus [Huang 2009]
- hepatocyte (ALDH1A1 protein exhibits diffuse staining in hepatocytes, with greater intensity in the periportal region including surrounding bile ducts); Rattus norvegicus [Ito 2014]
- high vocal center (HVC); Taeniopygia guttata [Kim 2005]
- hippocampus; Rattus norvegicus [Wang 2011]
- hyperpallium apicale; Taeniopygia guttata [Kim 2005]
- ileum; Mus musculus [Alnouti 2008]
- interalveolar septum; Rattus norvegicus [Everts 2005]
- intestinal epithelial cell isoform RALDH1 is dominantly expressed in intestinal epithelial cells; Mus musculus [Thangavelu 2019]
- intestinal mucosa; Rattus norvegicus [Moffa 1970]
- intestine (raldh4 mRNA is present in developing intestine regions at 2 dpf embryos. Its expression level becomes very high in embryos from 3 dpf to 5 dpf. In 5 dpf embryos raldh4 is expressed in the epithelium of intestine. At 7 dpf, raldh4 mRNA is only weakly expressed in the epithelium of intestinal bulb); Danio rerio [Liang 2008]
- jejunum; Mus musculus [Alnouti 2008]
- kidney; Rattus norvegicus, Homo sapiens, Mus musculus [Labrecque 1993, Sladek 2003, Montplaisir 2002, Everts 2005, Huq 2006, Alnouti 2008, Zhang 2015]
- kidney (abundant); Homo sapiens [Belyaeva 2008]
- kidney (adult mouse); Mus musculus [Sima 2009]
- kidney (mRNA expression most prominent in 2-day-old rats, no activity detected in liver in newborn rats); Rattus norvegicus [Bhat 1998]
- kidney (tissue with highest content); Homo sapiens [Sladek 2003]
- larynx; Rattus norvegicus [Everts 2005]
- lens; Galegeeska rufescens, Elephantulus edwardii, Homo sapiens [Graham 1996, Bateman 2003, Sladek 2003]
- liver; Rattus norvegicus, Ovis aries aries, Xenopus laevis, Homo sapiens, Mus musculus [Leo 1989, el Akawi 1994, Penzes 1997, Moore 1998, Posch 1992, Yamauchi 2002, Sladek 2003, Molotkov 2005, Huq 2006, Marchitti 2007, Alnouti 2008, Shimazaki 2007, Huang 2009, Elizondo 2009, Bchini 2013b, Zhang 2015, Xu 2018]
- liver (ALDH1A1 is most highly expressed ALDH1 gene in liver); Rattus norvegicus [Ito 2014]
- liver (adult mouse); Mus musculus [Sima 2009]
- liver (highest activity); Mus musculus [Collard 2007]
- liver (raldh4 mRNA is present in developing liver regions at 2 dpf embryos. Its expression level becomes very high in embryos from 3 dpf to 5 dpf); Danio rerio [Liang 2008]
- LNCaP cell (expresses endogenous RDH13 at high levels); Homo sapiens [Belyaeva 2008]
- lung; Homo sapiens, Mus musculus [Sladek 2003, Alnouti 2008]
- lung (abundant); Homo sapiens [Belyaeva 2008]
- lung (intermediate activity); Mus musculus [Collard 2007]
- lung cancer cell; Homo sapiens [Wang 2017, Park 2017]
- macrophage (hepatic); Rattus norvegicus [Ito 2014]
- medial nidopallium; Taeniopygia guttata [Kim 2005]
- mesenteric lymph node; Rattus norvegicus [Ahrendt 2008]
- mesopallium ventrale; Taeniopygia guttata [Kim 2005]
- mucosa; Homo sapiens [Sladek 2003]
- NCI-H460 cell; Homo sapiens [Wang 2017]
- NCI-H522 cell; Homo sapiens [Park 2017]
- Neuro-2a cell; Mus musculus [Huq 2006]
- nucleus isthmo-opticus; Taeniopygia guttata [Kim 2005]
- oligodendrocyte (cell culture); Rattus norvegicus [Mey 2003]
- ovary; Homo sapiens, Rattus norvegicus, Mus musculus [Sladek 2003, Everts 2005, Belyaeva 2008, Alnouti 2008]
- oviduct; Rattus norvegicus [Everts 2005]
- P-19 cell; Mus musculus [Huq 2006]
- pancreas; Homo sapiens, Mus musculus [Sladek 2003, Molotkov 2005]
- para-high vocal center (para-HVC); Taeniopygia guttata [Kim 2005]
- pituitary gland; Rattus norvegicus [Fujiwara 2009]
- pituitary gland cell line (expression of RALDH2 is located in Rathke's pouch at embryonic day 12.5 and subsequently in the developing anterior pituitary gland. Pituitary RALDH2 mRNA levels are high at E17.5 and decrease markedly after birth); Rattus norvegicus [Fujiwara 2006]
- pituitary gland cell line (expression of RALDH3 is located in Rathke's pouch at embryonic day 12.5 and subsequently in the developing anterior pituitary gland. Pituitary RALDH3 mRNA levels are high at E17.5 and decrease markedly after birth); Rattus norvegicus [Fujiwara 2006]
- pituitary gland cell line (high level of RALDH1 mRNA but not of RALDH2 mRNA or RALDH3 mRNA in anterior pituitary gland of adult rats. RALDH1 mRNA is barely expressed in the embryonic pituitary glands. After birth, RALDH1 mRNA is markedly expressed and gradually increased throughout growth); Rattus norvegicus [Fujiwara 2007]
- placenta; Mus musculus [Alnouti 2008]
- pleural mesothelium; Rattus norvegicus [Everts 2005]
- prostate; Homo sapiens [Sladek 2003, Belyaeva 2008]
- respiratory system; Rattus norvegicus [Everts 2005]
- retina; Gallus gallus [Golz 2008]
- retina (photoreceptor inner segments and the outer nuclear layer); Mus musculus, Homo sapiens [Kurth 2007]
- salivary gland (submaxillary gland); Rattus norvegicus [Everts 2005]
- SAOS-2 cell; Homo sapiens [Kirschner 2010]
- skeletal muscle; Homo sapiens [Sladek 2003]
- small intestine; Mus musculus [Alnouti 2008]
- spinal cord (brachial spinal cord); Mus musculus [Vermot 2005]
- spinal cord (in the uninjured spinal cord low levels of RALDH2 are present in oligodendrocytes as well as in the meninges and in blood vessels); Rattus norvegicus [Kern 2007]
- stomach; Homo sapiens, Mus musculus [Sladek 2003, Alnouti 2008]
- stromal cell; Mus musculus [Ruehl 2006]
- T-47D cell; Homo sapiens [Park 2017]
- TC-1 cell; Mus musculus [Farazuddin 2019]
- testis; Rattus norvegicus, Mus musculus, Homo sapiens [Wang 1996, Maly 2003, Sladek 2003, Belyaeva 2008, Bchini 2013a]
- testis (intermediate activity); Mus musculus [Collard 2007]
- testis (isozyme Aldh1a2 mRNA expression is highest in testis); Mus musculus [Alnouti 2008]
- testis (tissue with highest content); Homo sapiens [Sladek 2003]
- trachea; Rattus norvegicus [Everts 2005]
- ureter; Rattus norvegicus [Everts 2005]
- urinary bladder; Rattus norvegicus [Everts 2005]
- uterine epithelium (uterine glandular epithelium); Mus musculus [Ruehl 2006]
- uterus; Mus musculus [Maly 2003, Ruehl 2006, Alnouti 2008]

References:
[Moffa 1970] Moffa, D.J.; Lotspeich, F.J.; Krause, R.F. Preparation and properties of retinal-oxidizing enzyme from rat intestinal mucosa (1970), J. Biol. Chem., 245, 439-447.
[Leo 1989] Leo, M.A.; Kim, C.I.; Lowe, N.; Lieber, C.S. Increased hepatic retinal dehydrogenase activity after phenobarbital and ethanol administration (1989), Biochem. Pharmacol., 38, 97-103.
[el Akawi 1994] el Akawi, Z.; Napoli, J.L. Rat liver cytosolic retinal dehydrogenase: comparison of 13-cis-, 9-cis-, and all-trans-retinal as substrates and effects of cellular retinoid-binding proteins and retinoic acid on activity (1994), Biochemistry, 33, 1938-1943.
[Gagnon 2002] Gagnon, I.; Duester, G.; Bhat, P.V. Kinetic analysis of mouse retinal dehydrogenase type-2 (RALDH2) for retinal substrates (2002), Biochim. Biophys. Acta, 1596, 156-162.
[Bhat 1998] Bhat, P.V.; Marcinkiewicz, M.; Li, Y.; Mader, S. Changing patterns of renal retinal dehydrogenase expression parallel nephron development in the rat (1998), J. Histochem. Cytochem., 46, 1025-1032.
[Penzes 1997] Penzes, P.; Wang, X.; Napoli, J.L. Enzymic characteristics of retinal dehydrogenase type I expressed in Escherichia coli (1997), Biochim. Biophys. Acta, 1342, 175-181.
[Labrecque 1993] Labrecque, J.; Bhat, P.V.; Lacroix, A. Purification and partial characterization of a rat kidney aldehyde dehydrogenase that oxidizes retinal to retinoic acid (1993), Biochem. Cell Biol., 71, 85-89.
[Graham 1996] Graham, C.; Hodin, J.; Wistow, G. A retinaldehyde dehydrogenase as a structural protein in a mammalian eye lens. Gene recruitment of beta-crystallin (1996), J. Biol. Chem., 271, 15623-15628.
[Wang 1996] Wang, X.; Penzes, P.; Napoli, J.L. Cloning of a cDNA encoding an aldehyde dehydrogenase and its expression in Escherichia coli. Recognition of retinal as substrate (1996), J. Biol. Chem., 271, 16288-16293.
[Moore 1998] Moore, S.A.; Baker, H.M.; Blythe, T.; Kitson, K.E.; Kitson, T.M.; Baker, E.N. Sheep liver cytosolic aldehyde dehydrogenase: the structure reveals the basis for the retinal specificity of class 1 aldehyde dehydrogenases (1998), Structure, 6, 1541-1551.
[Posch 1992] Posch, K.C.; Burns, R.D; Napoli, J.L. Biosynthesis of all-trans-retinoic acid from retinal. Recognition of retinal bound to cellular retinol binding protein (type I) as substrate by a purified cytosolic dehydrogenase (1992), J. Biol. Chem., 267, 19676-19682.
[Mey 2003] Mey, J.; Babiuk, R.P.; Clugston, R.; Zhang, W.; Greer, J.J. Retinal dehydrogenase-2 is inhibited by compounds that induce congenital diaphragmatic hernias in rodents (2003), Am. J. Pathol., 162, 673-679.
[Gagnon 2003] Gagnon, I.; Duester, G.; Bhat, P.V. Enzymatic characterization of recombinant mouse retinal dehydrogenase type 1 (2003), Biochem. Pharmacol., 65, 1685-1690.
[Bateman 2003] Bateman, O.A.; Purkiss, A.G.; van Montfort, R.; Slingsby, C.; Graham, C.; Wistow, G. Crystal structure of eta-crystallin: adaptation of a class 1 aldehyde dehydrogenase for a new role in the eye lens (2003), Biochemistry, 42, 4349-4356.
[Duester 2003] Duester, G.; Mic, F.A.; Molotkov, A. Cytosolic retinoid dehydrogenases govern ubiquitous metabolism of retinol to retinaldehyde followed by tissue-specific metabolism to retinoic acid (2003), Chem. Biol. Interact., 143-144, 201-210.
[Yamauchi 2002] Yamauchi, K.; Nakajima, J. Effect of coenzymes and thyroid hormones on the dual activities of Xenopus cytosolic thyroid-hormone-binding protein (xCTBP) with aldehyde dehydrogenase activity (2002), Eur. J. Biochem., 269, 2257-2264.
[Maly 2003] Maly, I.P.; Crotet, V.; Toranelli, M. The so-called "testis-specific aldehyde dehydrogenase" corresponds to type 2 retinaldehyde dehydrogenase in the mouse (2003), Histochem. Cell Biol., 119, 169-174.
[Sladek 2003] Sladek, N.E. Human aldehyde dehydrogenases: Potential pathological, pharmacological, and toxicological impact (2003), J. Biochem. Mol. Toxicol., 17, 7-23.
[Montplaisir 2002] Montplaisir, V.; Lan, N.C.; Guimond, J.; Savineau, C.; Bhat, P.V.; Mader, S. Recombinant class I aldehyde dehydrogenases specific for all-trans- or 9-cis-retinal (2002), J. Biol. Chem., 277, 17486-17492.
[Moreb 2005] Moreb, J.S.; Gabr, A.; Vartikar, G.R.; Gowda, S.; Zucali, J.R.; Mohuczy, D. Retinoic acid down-regulates aldehyde dehydrogenase and increases cytotoxicity of 4-hydroperoxycyclophosphamide and acetaldehyde (2005), J. Pharmacol. Exp. Ther., 312, 339-345.
[Everts 2005] Everts, H.B.; Sundberg, J.P.; Ong, D.E. Immunolocalization of retinoic acid biosynthesis systems in selected sites in rat (2005), Exp. Cell Res., 308, 309-319.
[Fujiwara 2006] Fujiwara, K.; Maekawa, F.; Kikuchi, M.; Takigami, S.; Yada, T.; Yashiro, T. Expression of retinaldehyde dehydrogenase (RALDH)2 and RALDH3 but not RALDH1 in the developing anterior pituitary glands of rats (2006), Cell Tissue Res., 328, 129-135.
[Molotkov 2005] Molotkov, A.; Molotkova, N.; Duester, G. Retinoic acid generated by Raldh2 in mesoderm is required for mouse dorsal endodermal pancreas development (2005), Dev. Dyn., 232, 950-957.
[Vermot 2005] Vermot, J.; Schuhbaur, B.; Le Mouellic, H.; McCaffery, P.; Garnier, J.M.; Hentsch, D.; Brulet, P.; Niederreither, K.; Chambon, P.; Dolle, P.; Le Roux, I. Retinaldehyde dehydrogenase 2 and Hoxc8 are required in the murine brachial spinal cord for the specification of Lim1+ motoneurons and the correct distribution of Islet1+ motoneurons (2005), Development, 132, 1611-1621.
[Ribes 2006] Ribes, V.; Wang, Z.; Dolle, P.; Niederreither, K. Retinaldehyde dehydrogenase 2 (RALDH2)-mediated retinoic acid synthesis regulates early mouse embryonic forebrain development by controlling FGF and sonic hedgehog signaling (2006), Development, 133, 351-361.
[Huq 2006] Huq, M.D.; Tsai, N.P.; Gupta, P.; Wei, L.N. Regulation of retinal dehydrogenases and retinoic acid synthesis by cholesterol metabolites (2006), EMBO J., 25, 3203-3213.
[Kim 2005] Kim, Y.H.; Arnold, A.P. Distribution and onset of retinaldehyde dehydrogenase (zRalDH) expression in zebra finch brain: lack of sex difference in HVC and RA at early posthatch ages (2005), J. Neurobiol., 65, 260-268.
[Ruehl 2006] Ruehl, R.; Fritzsche, B.; Vermot, J.; Niederreither, K.; Neumann, U.; Schmidt, A.; Schweigert, F.J.; Dolle, P. Regulation of expression of the retinoic acid-synthesising enzymes retinaldehyde dehydrogenases in the uteri of ovariectomised mice after treatment with oestrogen, gestagen and their combination (2006), Reprod. Fertil. Dev., 18, 339-345.
[Rahman 2006] Rahman, F.B.; Yamauchi, K. Uncompetitive inhibition of Xenopus laevis aldehyde dehydrogenase 1A1 by divalent cations (2006), Zool. Sci., 23, 239-244.
[Belyaeva 2008] Belyaeva, O.V.; Korkina, O.V.; Stetsenko, A.V.; Kedishvili, N.Y. Human retinol dehydrogenase 13 (RDH13) is a mitochondrial short-chain dehydrogenase/reductase with a retinaldehyde reductase activity (2008), FEBS J., 275, 138-147.
[Marchitti 2007] Marchitti, S.A.; Deitrich, R.A.; Vasiliou, V. Neurotoxicity and metabolism of the catecholamine-derived 3,4-dihydroxyphenylacetaldehyde and 3,4-dihydroxyphenylglycolaldehyde: the role of aldehyde dehydrogenase (2007), Pharmacol. Rev., 59, 125-150.
[Alnouti 2008] Alnouti, Y.; Klaassen, C.D. Tissue distribution, ontogeny, and regulation of aldehyde dehydrogenase (Aldh) enzymes mRNA by prototypical microsomal enzyme inducers in mice (2008), Toxicol. Sci., 101, 51-64.
[Collard 2007] Collard, F.; Vertommen, D.; Fortpied, J.; Duester, G.; Van Schaftingen, E. Identification of 3-deoxyglucosone dehydrogenase as aldehyde dehydrogenase 1A1 (retinaldehyde dehydrogenase 1) (2007), Biochimie, 89, 369-373.
[Fujiwara 2007] Fujiwara, K.; Kikuchi, M.; Takigami, S.; Kouki, T.; Yashiro, T. Expression of retinaldehyde dehydrogenase 1 in the anterior pituitary glands of adult rats (2007), Cell Tissue Res., 329, 321-327.
[Liang 2008] Liang, D.; Zhang, M.; Bao, J.; Zhang, L.; Xu, X.; Gao, X.; Zhao, Q. Expressions of Raldh3 and Raldh4 during zebrafish early development (2008), Gene Expr. Patterns, 8, 248-253.
[Kern 2007] Kern, J.; Schrage, K.; Koopmans, G.C.; Joosten, E.A.; McCaffery, P.; Mey, J. Characterization of retinaldehyde dehydrogenase-2 induction in NG2-positive glia after spinal cord contusion injury (2007), Int. J. Dev. Neurosci., 25, 7-16.
[Golz 2008] Golz, S.; Muehleisen, T.; Schulte, D.; Mey, J. Regulation of RALDH-1, RALDH-3 and CYP26A1 by transcription factors cVax/Vax2 and Tbx5 in the embryonic chick retina (2008), Int. J. Dev. Neurosci., 26, 435-445.
[Shimazaki 2007] Shimazaki, Y.; Kuroda, T. Direct analysis of retinal dehydrogenase activity on an electroblotting membrane following separation by non-denaturing two-dimensional electrophoresis (2007), J. Chromatogr. B, 860, 180-184.
[Kurth 2007] Kurth, I.; Thompson, D.A.; Ruether, K.; Feathers, K.L.; Chrispell, J.D.; Schroth, J.; McHenry, C.L.; Schweizer, M.; Skosyrski, S.; Gal, A.; Huebner, C.A. Targeted disruption of the murine retinal dehydrogenase gene Rdh12 does not limit visual cycle function (2007), Mol. Cell. Biol., 27, 1370-1379.
[Sima 2009] Sima, A.; Parisotto, M.; Mader, S.; Bhat, P.V. Kinetic characterization of recombinant mouse retinal dehydrogenase types 3 and 4 for retinal substrates (2009), Biochim. Biophys. Acta, 1790, 1660-1664.
[Ahrendt 2008] Ahrendt, M.; Hammerschmidt, S.I.; Pabst, O.; Pabst, R.; Bode, U. Stromal cells confer lymph node-specific properties by shaping a unique microenvironment influencing local immune responses (2008), J. Immunol., 181, 1898-1907.
[Huang 2009] Huang, J.; Bi, Y.; Zhu, G.H.; He, Y.; Su, Y.; He, B.C.; Wang, Y.; Kang, Q.; Chen, L.; Zuo, G.W.; Luo, Q.; Shi, Q.; Zhang, B.Q.; Huang, A.; Zhou, L.; Feng, T.; Luu, H.H.; Haydon, R.C.; He, T.C.; Tang, N. Retinoic acid signalling induces the differentiation of mouse fetal liver-derived hepatic progenitor cells (2009), Liver Int., 29, 1569-1581.
[Goswami 2009] Goswami, S.; Angkasekwinai, P.; Shan, M.; Greenlee, K.J.; Barranco, W.T.; Polikepahad, S.; Seryshev, A.; Song, L.Z.; Redding, D.; Singh, B.; Sur, S.; Woodruff, P.; Dong, C.; Corry, D.B.; Kheradmand, F. Divergent functions for airway epithelial matrix metalloproteinase 7 and retinoic acid in experimental asthma (2009), Nat. Immunol., 10, 496-503.
[Elizondo 2009] Elizondo, G.; Medina-Diaz, I.M.; Cruz, R.; Gonzalez, F.J.; Vega, L. Retinoic acid modulates retinaldehyde dehydrogenase 1 gene expression through the induction of GADD153-C/EBPbeta interaction (2009), Biochem. Pharmacol., 77, 248-257.
[Kot-Leibovich 2009] Kot-Leibovich, H.; Fainsod, A. Ethanol induces embryonic malformations by competing for retinaldehyde dehydrogenase activity during vertebrate gastrulation (2009), Dis. Model. Mech., 2, 295-305.
[Fujiwara 2009] Fujiwara, K.; Kikuchi, M.; Horiguchi, K.; Kusumoto, K.; Kouki, T.; Kawanishi, K.; Yashiro, T. Estrogen receptor alpha regulates retinaldehyde dehydrogenase 1 expression in rat anterior pituitary cells (2009), Endocr. J., 56, 963-973.
[Kirschner 2010] Kirschner, R.D.; Rother, K.; Mueller, G.A.; Engeland, K. The retinal dehydrogenase/reductase retSDR1/DHRS3 gene is activated by p53 and p63 but not by mutants derived from tumors or EEC/ADULT malformation syndromes (2010), Cell Cycle, 9, 2177-2188.
[Bchini 2013a] Bchini, R.; Vasiliou, V.; Branlant, G.; Talfournier, F.; Rahuel-Clermont, S. Retinoic acid biosynthesis catalyzed by retinal dehydrogenases relies on a rate-limiting conformational transition associated with substrate recognition (2013), Chem. Biol. Interact., 202, 78-84.
[Wang 2011] Wang, C.; Kane, M.A.; Napoli, J.L. Multiple retinol and retinal dehydrogenases catalyze all-trans-retinoic acid biosynthesis in astrocytes (2011), J. Biol. Chem., 286, 6542-6553.
[Bchini 2013b] Bchini, R.; Vasiliou, V.; Branlant, G.; Talfournier, F.; Rahuel-Clermont, S. Retinoic acid biosynthesis catalyzed by retinal dehydrogenases relies on a rate-limiting conformational transition associated with substrate recognition (2013), Chem. Biol. Interact., 202, 78-84 .
[Zhang 2015] Zhang, M.; Liu, C.; Hu, M.Y.; Zhang, J.; Xu, P.; Li, F.; Zhong, Z.Y.; Liu, L.; Liu, X.D. High-fat diet enhanced retinal dehydrogenase activity, but suppressed retinol dehydrogenase activity in liver of rats (2015), J. Pharmacol. Sci., 127, 430-438 .
[Ito 2014] Ito, K.; Zolfaghari, R.; Hao, L.; Ross, A.C. Inflammation rapidly modulates the expression of ALDH1A1 (RALDH1) and vimentin in the liver and hepatic macrophages of rats in vivo (2014), Nutr. Metab., 11, 54 .
[Xu 2018] Xu, J.; Zhang, M.; Zhang, X.; Yang, H.; Sun, B.; Wang, Z.; Zhou, Y.; Wang, S.; Liu, X.; Liu, L. Contribution of hepatic retinaldehyde dehydrogenase induction to impairment of glucose metabolism by high-fat-diet feeding in C57BL/6J mice (2018), Basic Clin. Pharmacol. Toxicol., 123, 539-548 .
[Ma 2020] Ma, Z.; Jiang, L.; Li, G.; Liang, D.; Li, L.; Liu, L.; Jiang, C. Design, synthesis of 1,3-dimethylpyrimidine-2,4-diones as potent and selective aldehyde dehydrogenase 1A1 (ALDH1A1) inhibitors with glucose consumption improving activity (2020), Bioorg. Chem., 101, 103971 .
[Bui 2021] Bui, T.B.C.; Nosaki, S.; Kokawa, M.; Xu, Y.; Kitamura, Y.; Tanokura, M.; Hachimura, S.; Miyakawa, T. Evaluation of spice and herb as phyto-derived selective modulators of human retinaldehyde dehydrogenases using a simple in vitro method (2021), Biosci. Rep., 41, BSR20210491 .
[Jimenez 2019] Jimenez, R.; Pequerul, R.; Amor, A.; Lorenzo, J.; Metwally, K.; Aviles, F.X.; Pares, X.; Farres, J. Inhibitors of aldehyde dehydrogenases of the 1A subfamily as putative anticancer agents kinetic characterization and effect on human cancer cells (2019), Chem. Biol. Interact., 306, 123-130 .
[Farazuddin 2019] Farazuddin, M.; Goel, R.R.; Kline, N.J.; Landers, J.J.; O'Konek, J.J.; Baker, J.R. Nanoemulsion adjuvant augments retinaldehyde dehydrogenase activity in dendritic cells via MyD88 pathway (2019), Front. Immunol., 10, 916 .
[Jung 2017] Jung, K.; Hong, S.H.; Ngo, H.P.; Ho, T.H.; Ahn, Y.J.; Oh, D.K.; Kang, L.W. Crystal structures of an atypical aldehyde dehydrogenase having bidirectional oxidizing and reducing activities (2017), Int. J. Biol. Macromol., 105, 816-824 .
[Thangavelu 2019] Thangavelu, G.; Lee, Y.C.; Loschi, M.; Schaechter, K.M.; Feser, C.J.; Koehn, B.H.; Nowak, E.C.; Zeiser, R.; Serody, J.S.; Murphy, W.J.; Munn, D.H.; Chambon, P.; Noelle, R.J.; Blazar, B.R. Dendritic cell expression of retinal aldehyde dehydrogenase-2 controls graft-versus-host disease lethality (2019), J. Immunol., 202, 2795-2805 .
[Wang 2017] Wang, B.; Chen, X.; Wang, Z.; Xiong, W.; Xu, T.; Zhao, X.; Cao, Y.; Guo, Y.; Li, L.; Chen, S.; Huang, S.; Wang, X.; Fang, M.; Shen, Z. Aldehyde dehydrogenase 1A1 increases NADH levels and promotes tumor growth via glutathione/dihydrolipoic acid-dependent NAD+ reduction (2017), Oncotarget, 8, 67043-67055 .
[Park 2017] Park, J.W.; Jung, K.H.; Lee, J.H.; Moon, S.H.; Cho, Y.S.; Lee, K.H. Inhibition of aldehyde dehydrogenase 1 enhances the cytotoxic effect of retinaldehyde on A549 cancer cells (2017), Oncotarget, 8, 99382-99393 .
[BRENDA reference 763752] BRENDA reference 763752